Pathway figure: Posttreatment Downregulation of Type III Interferons in Patients with Acute Brucellosis
Paper: Posttreatment Downregulation of Type III Interferons in Patients with Acute Brucellosis. Mehran Shokri, et al. Mediators Inflamm. 2021;2021:8601614. PMC8313358, F2
Possible Homo sapiens genes, matched automatically to the figure's text: APC, CD4, IL10RA

Caption: Interactions of Brucella spp. with the immune system. After the activation of antigen-presenting cells (APCs) with Brucella antigen via the Toll-like receptor (TLR) signaling pathway, a cascade of events leads to the priming of CD4+ T cells to helper T cells type 1 (Th1) and type 2 (Th2). Th1 cells secrete various cytokines, such as TNF-α and IFN-γ, which activate and enhance the anti-Brucella mechanisms of macrophages and activate CD8+ T cells, which boost the immune responses of macrophages even further. Moreover, APCs can trigger Th2 activation, which switches on B lymphocytes and the humoral immunity, facilitating the opsonization and faster eradication of the pathogen from the host's body. It is noteworthy that Th1 and Th2 cells can inhibit either pathway via secreting cytokines, such as IFN-γ and IL-10, respectively. Furthermore, macrophages can be stimulated by secreting another cytokine called type III interferons or interferon-λ by APCs or epithelial cells. These activated macrophages exert their immunomodulatory effects through two different pathways: direct and indirect. In the direct pathway, chemokine and inflammatory cytokine expression, antigen recognition and presentation, and macrophages' cytotoxicity are elevated. Through the indirect pathway, these cells can enhance natural killer (NK) and T cell chemotaxis and NK cell cytotoxicity and elevate the production and release rate of IFN-γ, which in turn, via activating the Th1pathway, helps better and faster eradication of Brucella spp. Abbreviations: TLR: Toll-like receptor; ILC: innate lymphocyte cells; IL-12: interleukin-12; APC: antigen-presenting cells; B7: cluster of differentiation 80/86; MHC II: major histocompatibility complex type 2; CD28: cluster of differentiation 28; TCR: T cell receptor; IFN-γ: interferon-gamma; TNF-α: tumor necrosis factor-alpha; IL-4: interleukin-4; Th1: helper T cell type 1; Th2: helper T cell type 2; IL-2: interleukin-2; IL-10: interleukin-10; IL-5: interleukin-5; IFN-λ: interferon-λ; IFNLR1: interferon-lambda receptor 1; IL10Rβ: interleukin-10 receptor beta; IFNλR: interferon-lambda receptor; NK cell: natural killer cell.
